Chfr (MGI:MGI:2444898)
GO-CAM causal activity model. Organism: Mus musculus.

Annotated activities:
- Chfr acts causally upstream of or within positive regulation of protein ubiquitination [direct assay: PMID 22285184]
- Chfr acts causally upstream of or within ubiquitin-dependent protein catabolic process [direct assay: PMID 15793587]
- Chfr acts causally upstream of or within positive regulation of proteasomal ubiquitin-dependent protein catabolic process [direct assay: PMID 22285184]
- Chfr acts causally upstream of or within protein destabilization [direct assay: PMID 22285184]
- Chfr acts causally upstream of or within mitotic cell cycle [mutant phenotype: PMID 15793587]
- Chfr acts causally upstream of or within protein polyubiquitination [direct assay: PMID 15793587]
- Chfr has protein binding; input Smarcb1 [physical interaction: PMID 22285184]
- Chfr has protein binding; input Smarcd1 [physical interaction: PMID 22285184]
- Chfr has protein binding; input Smarca4 [physical interaction: PMID 22285184]
- Chfr has protein binding; input Aurka [physical interaction: PMID 15793587]
- Chfr has ubiquitin protein ligase activity; input Aurka [mutant phenotype: PMID 15793587]